One subsystem of Gautam2020-Metabolic network of Thermotoga sp. Strain RQ7 (BioModels BIOMD0000001092), a genome-scale metabolic model of Thermotoga sp. RQ7: 8 reactions and 8 genes.
The model assigns no subsystems; reactions are grouped by the KEGG pathway of their KEGG reaction, so a group may be only a fragment of its pathway.

1. Aspartate kinase, EC 2.7.2.4
   L-Aspartate + ATP <=> 4-Phospho-L-aspartate + ADP  (cytosol)
   Genes: TRQ7_RS05410
   Rhea 23779, 23777; KEGG R00480; MetaNetX MNXR96085

2. Aspartate-semialdehyde dehydrogenase, EC 1.2.1.11
   L-Aspartate 4-semialdehyde + NADP + Phosphate <=> 4-Phospho-L-aspartate + H + NADPH  (cytosol)
   Genes: TRQ7_RS06195
   Rhea 24285, 24284; KEGG R02291; MetaNetX MNXR96039

3. Homoserine dehydrogenase (NADPH), EC 1.1.1.3
   L-Homoserine + NADP <=> L-Aspartate 4-semialdehyde + H + NADPH  (cytosol)
   Genes: TRQ7_RS02040
   Rhea 15761, 15764; KEGG R01775; MetaNetX MNXR100734

4. L-2,3,4,5-tetrahydrodipicolinate N2-acetyltransferase, EC 2.3.1.-, 2.3.1.89
   Acetyl_CoA + H2O + 2,3,4,5-Tetrahydrodipicolinate => CoA + N-Acetyl-L-2-amino-6-oxopimelate  (cytosol)
   Genes: TRQ7_RS06215
   Rhea 13086, 13085; KEGG R04364; MetaNetX MNXR95864

5. E N-acetyl-L,L-diaminopimelate aminotransferase, EC 2.6.1.-
   L-Glutamate + N-Acetyl-L-2-amino-6-oxopimelate <=> 2_Oxoglutarate + N6-Acetyl-LL-2,6-diaminoheptanedioate  (cytosol)
   Genes: TRQ7_RS07270
   Rhea 25315, 25318; KEGG R04467; MetaNetX MNXR95434

6. N-acetyl-L,L-diaminopimelate deacetylase, EC 3.5.1.47
   H2O + N6-Acetyl-LL-2,6-diaminoheptanedioate <=> LL-2,6-Diaminoheptanedioate + Acetate  (cytosol)
   Genes: TRQ7_RS06230
   Rhea 20406, 20408; KEGG R02733; MetaNetX MNXR97140

7. Diaminopimelate epimerase, EC 5.1.1.7
   LL-2,6-Diaminoheptanedioate <=> Meso-2,6-Diaminoheptanedioate  (cytosol)
   Genes: TRQ7_RS06200
   Rhea 15396, 15395; KEGG R02735; MetaNetX MNXR97143

8. Diaminopimelate decarboxylase, EC 4.1.1.20
   Meso-2,6-Diaminoheptanedioate + H => CO2 + L-Lysine  (cytosol)
   Genes: TRQ7_RS06225
   Rhea 15101, 15104; KEGG R00451; MetaNetX MNXR97141

Genes: TRQ7_RS05410, TRQ7_RS06195, TRQ7_RS02040, TRQ7_RS06215, TRQ7_RS07270, TRQ7_RS06230, TRQ7_RS06200, TRQ7_RS06225

Subsystem: Lysine biosynthesis